Equation: trans-aconitate + S-adenosyl-L-methionine = (E)-2-(methoxycarbonylmethyl)but-2-enedioate + S-adenosyl-L-homocysteine
Left side:
- trans-aconitate [trans-aconitate(3−)]: CHEBI:15708; formula C6H3O6, charge -3; SMILES O=C([O-])/C=C(\CC(=O)[O-])C(=O)[O-]
- S-adenosyl-L-methionine [S-adenosyl-L-methionine zwitterion]: CHEBI:59789; formula C15H23N6O5S, charge 1; SMILES C[S+](CC[C@H]([NH3+])C(=O)[O-])C[C@H]1O[C@@H](n2cnc3c(N)ncnc32)[C@H](O)[C@@H]1O
Right side:
- (E)-2-(methoxycarbonylmethyl)but-2-enedioate [(2E)-2-(methoxycarbonylmethyl)but-2-enedioate(2−)]: CHEBI:57469; formula C7H6O6, charge -2; SMILES COC(=O)C/C(=C\C(=O)[O-])C(=O)[O-]
- S-adenosyl-L-homocysteine [S-adenosyl-L-homocysteine zwitterion]: CHEBI:57856; formula C14H20N6O5S, charge 0; SMILES Nc1ncnc2c1ncn2[C@@H]1O[C@H](CSCC[C@H]([NH3+])C(=O)[O-])[C@@H](O)[C@H]1O
Reaction SMILES (left to right): O=C([O-])/C=C(\CC(=O)[O-])C(=O)[O-].C[S+](CC[C@H]([NH3+])C(=O)[O-])C[C@H]1O[C@@H](N2C=NC3=C2N=CN=C3N)[C@H](O)[C@@H]1O>>COC(=O)C/C(=C\C(=O)[O-])C(=O)[O-].NC1=NC=NC2=C1N=CN2[C@@H]1O[C@H](CSCC[C@H]([NH3+])C(=O)[O-])[C@@H](O)[C@H]1O
Status: approved, chemically balanced.

Enzymes curated in Swiss-Prot (2 proteins, 2 organisms):
- Saccharomyces cerevisiae (strain ATCC 204508 / S288c) (Baker's yeast): TMT1 (P32643; physiological direction left-to-right; experimental; PMID:11695919)
- Saccharomyces cerevisiae (strain YJM789) (Baker's yeast): TMT1 (A6ZRD1)

Literature: PMID:10224113, PMID:11329290, PMID:11695919, PMID:15147181

Enzyme classification: EC 2.1.1.145, trans-aconitate 3-methyltransferase
Gene Ontology function: GO:0046547 trans-aconitate 3-methyltransferase activity
Cross-references: MetaCyc 2.1.1.145-RXN; KEGG R05764
Rhea entry RHEA:22200.
